3,5,7,9,11,13,15,17,19-Nonaoxo-eicosanoyl-[acp] (cpd13417) in ModelSEED biochemistry

formula C20H21O10RS, charge 0, mass 454.0; SMILES *SC(=O)CC(=O)CC(=O)CC(=O)CC(=O)CC(=O)CC(=O)CC(=O)CC(=O)CC(C)=O

KEGG C12354

Formed in:
- Acetyl-CoA + 9 Malonyl-CoA <=> 9 CoA + 9 CO2 + 3,5,7,9,11,13,15,17,19-Nonaoxo-eicosanoyl-[acp] (rxn07133, EC 2.3.1.-)
- 10 Malonyl-CoA + ACP <=> 10 CoA + 10 CO2 + 3,5,7,9,11,13,15,17,19-Nonaoxo-eicosanoyl-[acp] (rxn39743)
Consumed in:
- NADH + H+ + 3,5,7,9,11,13,15,17,19-Nonaoxo-eicosanoyl-[acp] <=> NAD + 9-Hydroxy-3,5,7,11,13,15,17,19-nonaoxo-eicosanoyl-[acp] (rxn07136)
- 3,5,7,9,11,13,15,17,19-Nonaoxo-eicosanoyl-[acp] <=> H+ + 7,9,12-Decaketide intermediate 1 (rxn16120)
- 3,5,7,9,11,13,15,17,19-Nonaoxo-eicosanoyl-[acp] <=> H2O + 7,12-Decaketide intermediate 1 (rxn16128, EC 4.2.1.-)
- 3,5,7,9,11,13,15,17,19-Nonaoxo-eicosanoyl-[acp] <=> 2 H2O + 9,14-Decaketide intermediate 1 (rxn16129, EC 4.2.1.-)